Source: MetaCyc pathway diagram

Processes:
1. geraniol + acetyl-CoA => geranyl acetate + coenzyme A
   catalysed by: geraniol acetyltransferase; geraniol acetyl CoA acetyltransferase; Atf1p [membrane]
2. H2O + geranyl acetate => H+ + acetate + geraniol
   catalysed by: geranyl acetate esterase (Est-A); geranyl acetate esterase (Est-E); geranyl acetate esterase (GAE-II); geranyl acetate esterase (GAE-I); geranyl acetate esterase (Est-D); geranyl acetate esterase (GAE-III) (inhibited by p-chloromercuribenzoate); geranyl acetate esterase (Est-C); geranyl acetate esterase (Est-B)

Pathway name: geranyl acetate biosynthesis

Identifier: PWY-5835
